EC 1.14.14.32: 17alpha-hydroxyprogesterone deacetylase (BRENDA) (part 2 of 3)

Li, Y.; Liang, X.; Wei, L.; Xiong, Y.; Yang, X.; Shi, H.; Yang, Z. Study of RNA interference inhibiting rat ovarian androgen biosynthesis by depressing 17alpha-hydroxylase/17, 20-lyase activity in vivo (2009), Reprod. Biol. Endocrinol., 7, 73-80.
Organisms: Rattus norvegicus
Function: malfunction ovarian androgen biosynthesis can be inhibited by silencing CYP17 expression
Expression: shRNA treatment significantly decreases CYP17 mRNA and protein levels in vitro. Silence efficiency of three constructed lentivirus shRNAs is 65.5%, 73.7% and 77.4%, respectively. Three constructed lentivirus shRNAs also have silencing effects on CYP17 protein expression, and their silence efficiencies are 50%, 50% and 61%, respectively. In vivo, shRNA still has a specific silencing effect on CYP17 (down-regulated)
Source tissue: ovarian theca-interstitial cell
Application: drug development silencing CYP17 expression may be a strategy for therapy of hyperandrogenism diseases, and also sets an example for the use of RNAi technology in endocrine diseases
Names used: 17alpha-hydroxylase/17,20-lyase; CYP17
Organism: female Sprague-Dawley rats

Ondre, D.; Woelfling, J.; Toth, I.; Szecsi, M.; Julesz, J.; Schneider, G. Steroselective synthesis of some steroidal oxazolines, as novel potential inhibitors of 17alpha-hydroxylase-C17,20-lyase (2009), Steroids, 74, 1025-1032.
Organisms: Rattus norvegicus
Protein: Wistar rats
Substrates and products: 17-hydroxyprogesterone + [reduced NADPH-hemoprotein reductase] + O2 -> androstenedione + acetate + [oxidized NADPH-hemoprotein reductase] + H2O; 17alpha-hydroxyprogesterone + [reduced NADPH-hemoprotein reductase] + O2 -> androstenedione + acetate + [oxidized NADPH-hemoprotein reductase] + H2O
Cofactors: NADPH
Inhibitors (-): (17beta)-17-[(5R)-2-(2-chlorophenyl)-4,5-dihydro-1,3-oxazol-5-yl]androst-4-en-3-one; (17beta)-17-[(5R)-2-(3-chlorophenyl)-4,5-dihydro-1,3-oxazol-5-yl]androst-4-en-3-one; (17beta)-17-[(5R)-2-(4-bromophenyl)-4,5-dihydro-1,3-oxazol-5-yl]androst-4-en-3-one; (17beta)-17-[(5R)-2-(4-chlorophenyl)-4,5-dihydro-1,3-oxazol-5-yl]androst-4-en-3-one; (17beta)-17-[(5R)-2-(4-nitrophenyl)-4,5-dihydro-1,3-oxazol-5-yl]androst-4-en-3-one; (17beta)-17-[(5R)-2-phenyl-4,5-dihydro-1,3-oxazol-5-yl]androst-4-en-3-one; (3beta,17beta)-17-[(5R)-2-(3-chlorophenyl)-4,5-dihydro-1,3-oxazol-5-yl]androst-5-en-3-ol; (3beta,17beta)-17-[(5R)-2-(4-nitrophenyl)-4,5-dihydro-1,3-oxazol-5-yl]androst-5-en-3-ol; (5'R)-17beta-[2-(2-chlorophenyl)-4,5-dihydrooxazol-5-yl]androst-5-en-3-one; (5'R)-17beta-[2-(2-chlorophenyl)-4,5-dihydrooxazol-5-yl]androst-5-en-3beta-ol; (5'R)-17beta-[2-(3-chlorophenyl)-4,5-dihydrooxazol-5-yl]androst-5-en-3-one; (5'R)-17beta-[2-(3-chlorophenyl)-4,5-dihydrooxazol-5-yl]androst-5-en-3beta-ol; (5'R)-17beta-[2-(4-bromophenyl)-4,5-dihydrooxazol-5-yl]androst-5-en-3-one; (5'R)-17beta-[2-(4-bromophenyl)-4,5-dihydrooxazol-5-yl]androst-5-en-3beta-ol; (5'R)-17beta-[2-(4-chlorophenyl)-4,5-dihydrooxazol-5-yl]androst-5-en-3-one; (5'R)-17beta-[2-(4-chlorophenyl)-4,5-dihydrooxazol-5-yl]androst-5-en-3beta-ol; (5'R)-17beta-[2-(4-fluorophenyl)-4,5-dihydrooxazol-5-yl]androst-5-en-3-one; (5'R)-17beta-[2-(4-nitrophenyl)-4,5-dihydrooxazol-5-yl]androst-5-en-3-one; (5'R)-17beta-[2-(4-nitrophenyl)-4,5-dihydrooxazol-5-yl]androst-5-en-3beta-ol; (5'R)-17beta-[2-phenyl-4,5-dihydrooxazol-5-yl]androst-5-en-3-one; ketoconazole; no enzyme inhibition by (5'R)-17beta-[2-phenyl-4,5-dihydrooxazol-5-yl]androst-5-en-3beta-ol and (5'R)-17beta-[2-(4-fluoroophenyl)-4,5-dihydrooxazol-5-yl]androst-5-en-3beta-ol
IC50: 0.00035 mM for ketoconazole; 0.0048 mM for (17beta)-17-[(5R)-2-(3-chlorophenyl)-4,5-dihydro-1,3-oxazol-5-yl]androst-4-en-3-one (37°C); 0.0048 mM for (5'R)-17beta-[2-(2-chlorophenyl)-4,5-dihydrooxazol-5-yl]androst-5-en-3-one (pH 7.3, 37°C); 0.005 mM for (17beta)-17-[(5R)-2-(4-bromophenyl)-4,5-dihydro-1,3-oxazol-5-yl]androst-4-en-3-one (37°C); 0.005 mM for (5'R)-17beta-[2-(4-bromophenyl)-4,5-dihydrooxazol-5-yl]androst-5-en-3-one (pH 7.3, 37°C); 0.0077 mM for (17beta)-17-[(5R)-2-(4-nitrophenyl)-4,5-dihydro-1,3-oxazol-5-yl]androst-4-en-3-one (37°C); 0.0077 mM for (5'R)-17beta-[2-(4-nitrophenyl)-4,5-dihydrooxazol-5-yl]androst-5-en-3-one (pH 7.3, 37°C); 0.0079 mM for (3beta,17beta)-17-[(5R)-2-(4-nitrophenyl)-4,5-dihydro-1,3-oxazol-5-yl]androst-5-en-3-ol (37°C); 0.0079 mM for (5'R)-17beta-[2-(4-nitrophenyl)-4,5-dihydrooxazol-5-yl]androst-5-en-3beta-ol (pH 7.3, 37°C); 0.011 mM for (3beta,17beta)-17-[(5R)-2-(3-chlorophenyl)-4,5-dihydro-1,3-oxazol-5-yl]androst-5-en-3-ol (37°C); 0.014 mM for (17beta)-17-[(5R)-2-(2-chlorophenyl)-4,5-dihydro-1,3-oxazol-5-yl]androst-4-en-3-one (37°C); 0.014 mM for (5'R)-17beta-[2-(3-chlorophenyl)-4,5-dihydrooxazol-5-yl]androst-5-en-3-one (pH 7.3, 37°C); 0.03 mM for (17beta)-17-[(5R)-2-phenyl-4,5-dihydro-1,3-oxazol-5-yl]androst-4-en-3-one (37°C); 0.03 mM for (5'R)-17beta-[2-phenyl-4,5-dihydrooxazol-5-yl]androst-5-en-3-one (pH 7.3, 37°C); 0.052 mM for (17beta)-17-[(5R)-2-(4-chlorophenyl)-4,5-dihydro-1,3-oxazol-5-yl]androst-4-en-3-one (37°C); 0.052 mM for (5'R)-17beta-[2-(4-chlorophenyl)-4,5-dihydrooxazol-5-yl]androst-5-en-3-one (pH 7.3, 37°C)
Source tissue: testis
pH optimum: 7.3 (assay at)
Temperature optimum: 37 °C (assay at)
Names used: 17alpha-hydroxylase-C17,20-lyase; C17,20-lyase

Ivanyi, Z.; Woelfling, J.; Goerbe, T.; Szecsi, M.; Wittmann, T.; Schneider, G. Synthesis of regioisomeric 17beta-N-phenylpyrazolyl steroid derivatives and their inhibitory effect on 17alpha-hydroxylase/C(17,20)-lyase (2010), Steroids, 75, 450-456.
Organisms: Rattus norvegicus
Inhibitors (-): 17beta-(1-p-chlorophenyl-3-pyrazolyl)androst-4-en-3-one (91% relative conversion at 0.05 mM); 17beta-(1-p-chlorophenyl-3-pyrazolyl)androst-5-en-3beta-ol (74% relative conversion at 0.05 mM); 17beta-(1-p-chlorophenyl-5-pyrazolyl)androst-4-en-3-one (78% relative conversion at 0.05 mM); 17beta-(1-p-chlorophenyl-5-pyrazolyl)androst-5-en-3beta-ol; 17beta-(1-p-cyanophenyl-3-pyrazolyl)androst-4-en-3-one (34% relative conversion at 0.05 mM); 17beta-(1-p-cyanophenyl-3-pyrazolyl)androst-5-en-3beta-ol; 17beta-(1-p-cyanophenyl-5-pyrazolyl)androst-4-en-3-one (69% relative conversio at 0.05 mMn); 17beta-(1-p-cyanophenyl-5-pyrazolyl)androst-5-en-3beta-ol; 17beta-(1-p-methoxyphenyl-3-pyrazolyl)androst-4-en-3-one (54% relative conversion at 0.05 mM); 17beta-(1-p-methoxyphenyl-3-pyrazolyl)androst-5-en-3beta-ol (95% relative conversion at 0.05 mM); 17beta-(1-p-methoxyphenyl-5-pyrazolyl)androst-4-en-3-one (91% relative conversion at 0.05 mM); 17beta-(1-p-methoxyphenyl-5-pyrazolyl)androst-5-en-3beta-ol; 17beta-(1-p-tolyl-3-pyrazolyl)androst-4-en-3-one (92% relative conversion at 0.05 mM); 17beta-(1-p-tolyl-5-pyrazolyl)androst-4-en-3-one (86% relative conversion at 0.05 mM); 17beta-(1-p-tolyl-5-pyrazolyl)androst-5-en-3beta-ol (89% relative conversion at 0.05 mM); 17beta-(1-p-tolylphenyl-3-pyrazolyl)androst-5-en-3beta-; 17beta-(1-p-tolylphenyl-3-pyrazolyl)androst-5-en-3beta-ol (93% relative conversion at 0.05 mM); 17beta-(1-p-tolylphenyl-5-pyrazolyl)androst-5-en-3beta-; 17beta-(1-phenyl-3-pyrazolyl)androst-4-en-3-one (86% relative conversion at 0.05 mM); 17beta-(1-phenyl-3-pyrazolyl)androst-5-en-3beta-ol (65% relative conversion at 0.05 mM); 17beta-(1-phenyl-5-pyrazolyl)androst-4-en-3-one (87% relative conversion at 0.05 mM); 17beta-(1-phenyl-5-pyrazolyl)androst-5-en-3beta-ol (92% relative conversion at 0.05 mM); ketoconazole; C17,20-lyase activity is not inhibited by 0.05 mM 17beta-(1-p-chlorophenyl-3-pyrazolyl)androst-5-en-3beta-ol, 17beta-(1-p-cyanophenyl-3-pyrazolyl)androst-5-en-3beta-ol, 17beta-(1-p-cyanophenyl-5-pyrazolyl)androst-5-en-3beta-ol and 17beta-(1-p-methoxyphenyl-5-pyrazolyl)androst-5-en-3beta-ol; inhibitory effects of synthesized 3beta-hydroxy-17beta-exo-heterocyclic steroids and the corresponding DELTA4-3-ketosteroids on the testicular C17,20-lyase activity are analyzed by an in vitro radioligand incubation technique, overview
IC50: 0.00035 mM for ketoconazole; 0.022 mM for 17beta-(1-p-cyanophenyl-3-pyrazolyl)androst-4-en-3-one; 0.022 mM for 17beta-(1-p-cyanophenyl-3-pyrazolyl)androst-4-en-3-one (pH and temperature not specified in the publication); 0.059 mM for 17beta-(1-p-methoxyphenyl-3-pyrazolyl)androst-4-en-3-one; 0.059 mM for 17beta-(1-phenyl-5-pyrazolyl)androst-4-en-3-one (pH and temperature not specified in the publication)
Source tissue: testis
Application: drug development (regioisomeric 17beta-N-phenylpyrazolyl steroid derivatives have weak inhibitory effect on 17alpha-hydroxylase/C17,20-lyase)
Names used: 17alpha-hydroxylase/C(17,20)-lyase; 17alpha-hydroxylase/C17,20-lyase; P45017alpha

Neto, A.C.; Ball, B.A.; Browne, P.; Conley, A.J. Cellular localization of androgen synthesis in equine granulosa-theca cell tumors: Immunohistochemical expression of 17alpha-hydroxylase/17,20-lyase cytochrome P450 (2010), Theriogenology, 74, 393-401.
Organisms: Equus sp.
Function: physiological function (enzyme is most directly responsible for androgen synthesis)
Source tissue: adrenal cortex; interstitial cell (is most consistent in the testicular interstitial cells surrounding existing or developing cysts); Leydig cell; is localized primarily in theca interna of normal ovarian follicles, in theca-lutein cells of some corpora lutea, but not in granulosa-lutein cells. Is present in 14/30 GTCT cells (granulosa-theca cell tumors). Is absent from zona glomerulosa; testis; zona fasciculata
Names used: 17alpha-hydroxylase/17,20-lyase cytochrome P450; P450c17

Frank, E.; Mucsi, Z.; Szécsi, M.; Zupkó, I.; Wölfling, J.; Schneider, G. Intramolecular approach to some new D-ring-fused steroidal isoxazolidines by 1,3-dipolar cycloaddition: synthesis, theoretical and in vitro pharmacological studies (2010), New J. Chem., 34, 2671-2681.
Organisms: Rattus norvegicus
Protein: Wistar rats
Substrates and products: 17alpha-hydroxyprogesterone + [reduced NADPH-hemoprotein reductase] + O2 -> androstenedione + acetate + [oxidized NADPH-hemoprotein reductase] + H2O
Inhibitors (-): (2S,4aR,4bS,6aS,6bR,7S,9aS,10aS,10bS)-4a,6a,7-trimethyl-2,3,4,4a,4b,5,6,6a,6b,7,9,9a,10,10a,10b,11-hexadecahydro-1H-naphtho[2',1':4,5]indeno[2,1-c][1,2]oxazol-2-ol; (2S,4aR,4bS,6aS,6bS,7S,10aS,10bS)-4a,6a,7-trimethyl-8-(4-methylphenyl)-1,2,3,4,4a,4b,5,6,6a,6b,7,8,10,10a,10b,11-hexadecahydronaphtho[2',1':4,5]indeno[2,1-c]pyrazol-2-ol
IC50: 0.0058 mM for (2S,4aR,4bS,6aS,6bS,7S,10aS,10bS)-4a,6a,7-trimethyl-8-(4-methylphenyl)-1,2,3,4,4a,4b,5,6,6a,6b,7,8,10,10a,10b,11-hexadecahydronaphtho[2',1':4,5]indeno[2,1-c]pyrazol-2-ol (37°C); 0.026 mM for (2S,4aR,4bS,6aS,6bR,7S,9aS,10aS,10bS)-4a,6a,7-trimethyl-2,3,4,4a,4b,5,6,6a,6b,7,9,9a,10,10a,10b,11-hexadecahydro-1H-naphtho[2',1':4,5]indeno[2,1-c][1,2]oxazol-2-ol (37°C)
Source tissue: testis
Names used: C17,20-lyase

Wölfling, J.; Oravecz, E.A.; Ondré, D.; Mernyák, E.; Schneider, G.; Tóth, I.; Szécsi, M.; Julesz, J. Stereoselective synthesis of some 17beta-dihydrooxazinyl steroids, as novel presumed inhibitors of 17alpha-hydroxylase-C17,20-lyase (2006), Steroids, 71, 809-816.
Organisms: Rattus norvegicus
Protein: Wistar rats
Substrates and products: 17alpha-hydroxyprogesterone + [reduced NADPH-hemoprotein reductase] + O2 -> androstenedione + acetate + [oxidized NADPH-hemoprotein reductase] + H2O
Inhibitors (-): (3beta,17beta)-17-[2-(4-chlorophenyl)-5,6-dihydro-4H-1,3-oxazin-4-yl]androst-5-en-3-ol (decreases enzyme activity by 70% at 50 µM)
Source tissue: testis
Names used: 17alpha-hydroxylase-C17,20-lyase

Shumyantseva, V.; Bulko, T.; Misharin, A.; Archakov, A. Screening of potential substrates or inhibitors of cytochrome P450 17A1 (CYP17A1) by electrochemical methods (2011), Biochemistry (Moscow) Suppl. Ser. B, 57, 402-409.
Organisms: Homo sapiens
Natural substrates and products: pregnenolone + reduced acceptor + O2 -> 17alpha-hydroxypregnenolone + oxidized acceptor + H2O (i.e. pregn-5-en-3beta-ol-20-one); progesterone + AH2 + O2 -> 17alpha-hydroxyprogesterone + A + H2O
Substrates and products: 17alpha-hydroxypregnenolone + AH2 + O2 -> ?; 17alpha-hydroxyprogesterone + AH2 + O2 -> dehydroepiandrosterone + androstenedione + A + H2O
Cofactors: cytochrome b5; heme
Inhibitors (-): 3beta-acetoxy-5alpha,6beta,17alpha,21-tetrabromo-pregnane-20-one; cyclopregnenolone (i.e. 3alpha5-cyclo-6beta-methoxy-5alpha-pregnane-20-one); ketoconazole (i.e. cis-1-acetyl-4-[4[[2,4-(dichlorophenyl)-2-(1H-imidazol-1-ylmethyl)-1,3-dioxolan-4-yl]-methoxy]phenyl]piperazine); not inhibited by acetyl pregnenolone
Localisation: microsome
Names used: 17alpha-hydroxylase/17,20 lyase; 17alpha-lyase; CYP17; CYP17A1; P450c17

Gilep, A.A.; Sushko, T.A.; Usanov, S.A. At the crossroads of steroid hormone biosynthesis: the role, substrate specificity and evolutionary development of CYP17 (2011), Biochim. Biophys. Acta, 1814, 200-209.
Organisms: Bison bison, Bos taurus, Capra hircus, Cavia porcellus, Equus caballus, Felis catus, Mus musculus, Ovis aries, Pan troglodytes, Papio sp., Rattus norvegicus, Sus scrofa, Homo sapiens
Protein: CYP17A1 (P05093) (CYP17A1 (P05093): CYP17A1; CYP17A1) [Homo sapiens]
Natural substrates and products: 17alpha-hydroxypregnenolone + AH2 + O2 -> dehydroepiandrosterone + acetate + A + H2O [Cavia porcellus, Mus musculus, Rattus norvegicus, Felis catus, Bison bison, Papio sp., Pan troglodytes]; 7-dehydro-pregnenolone + AH2 + O2 -> 7-dehydro-17alpha-hydroxy-pregnenolone + A + H2O [Homo sapiens]; 7-dehydro-pregnenolone + AH2 + O2 -> 7-dehydro-17alpha-hydroxypregnenolone + A + H2O [Bos taurus, Ovis aries, Capra hircus]; substrate specificity, comparison of different species, overview [Mus musculus]; the baboon enzyme belongs to the DELTA5-type CYP17, which has no, or very low, 17,20-lyase activity with 17-OH-progesterone with the formation of androstendione, substrate specificity, comparison of different species, none of the primate enzymes has 17,20-lyase activity towards DELTA4-steroids, overview [Papio sp.]; the bison enzyme belongs to the DELTA5-type CYP17, which has no, or very low, 17,20-lyase activity with 17-OH-progesterone with the formation of androstendione, substrate specificity, comparison of different species, none of the primate enzymes has 17,20-lyase activity towards DELTA4-steroids, overview [Bison bison]; the bovine enzyme belongs to the DELTA5-type CYP17, which has no, or very low, 17,20-lyase activity with 17-OH-progesterone with the formation of androstendione, substrate specificity, comparison of different species, none of the primate enzymes has 17,20-lyase activity towards DELTA4-steroids, overview [Bos taurus]; the cat enzyme belongs to the DELTA5-type CYP17, which has no, or very low, 17,20-lyase activity with 17-OH-progesterone with the formation of androstendione, substrate specificity, comparison of different species, none of the primate enzymes has 17,20-lyase activity towards DELTA4-steroids, overview [Felis catus]; the chimp enzyme belongs to the DELTA5-type CYP17, which has no, or very low, 17,20-lyase activity with 17-OH-progesterone with the formation of androstendione, substrate specificity, comparison of different species, none of the primate enzymes has 17,20-lyase activity towards DELTA4-steroids, overview [Pan troglodytes]; the goat enzyme belongs to the DELTA5-type CYP17, which has no, or very low, 17,20-lyase activity with 17-OH-progesterone with the formation of androstendione, substrate specificity, comparison of different species, none of the primate enzymes has 17,20-lyase activity towards DELTA4-steroids, overview [Capra hircus]; the guinea pig enzyme belongs to the DELTA4-type CYP17, which has no, or very low, 17,20-lyase activity with 17alpha-hydroxy-pregnenolone with the formation of dehydroepiandrosterone, substrate specificity, comparison of different species, overview [Cavia porcellus]; the horse enzyme belongs to the DELTA4,5-type of CYP17, which catalyses the 17alpha-hydroxylation of progesterone and pregnenolone and the 17,20-lyase reaction of 17alpha-hydroxy-progesterone and 17alpha-hydroxy-pregnenolone, substrate specificity, comparison of different species, overview [Equus caballus]; the human enzyme belongs to the DELTA5-type CYP17, which has no, or very low, 17,20-lyase activity with 17-OH-progesterone with the formation of androstendione, substrate specificity, comparison of different species, none of the primate enzymes has 17,20-lyase activity towards DELTA4-steroids, overview [Homo sapiens]; the pig enzyme belongs to the DELTA4,5-type of CYP17, which catalyses the 17alpha-hydroxylation of progesterone and pregnenolone and the 17,20-lyase reaction of 17alpha-hydroxy-progesterone and 17alpha-hydroxy-pregnenolone, substrate specificity, comparison of different species, overview [Sus scrofa]; the rat enzyme belongs to the DELTA4,5-type of CYP17, which catalyses the 17alpha-hydroxylation of progesterone and pregnenolone and the 17,20-lyase reaction of 17alpha-hydroxy-progesterone and 17alpha-hydroxy-pregnenolone, substrate specificity, comparison of different species, overview [Rattus norvegicus]; the sheep enzyme belongs to the DELTA5-type CYP17, which has no, or very low, 17,20-lyase activity with 17-OH-progesterone with the formation of androstendione, substrate specificity, comparison of different species, none of the primate enzymes has 17,20-lyase activity towards DELTA4-steroids, overview [Ovis aries]
Natural substrates and products: progesterone + AH2 + O2 -> 17alpha-hydroxyprogesterone + A + H2O [Cavia porcellus, Mus musculus, Rattus norvegicus, Sus scrofa, Bos taurus, Ovis aries, Felis catus, Capra hircus, Equus caballus, Bison bison, Papio sp., Pan troglodytes, Homo sapiens]
Substrates and products: 17alpha-hydroxypregnenolone + AH2 + O2 -> dehydroepiandrosterone + acetate + A + H2O [Homo sapiens]; 7,12-dimethylbenz[a]anthracene + AH2 + O2 -> ? (substrate for CYP17A1) [Homo sapiens]; 7-dehydro-17alpha-hydroxypregnenolone + AH2 + O2 -> 7-dehydro-dehydroepiandrosterone + acetate + A + H2O (low activity) [Homo sapiens]; 7-dehydro-pregnenolone + AH2 + O2 -> 7-dehydro-17alpha-hydroxypregnenolone + A + H2O [Homo sapiens]; aflatoxin B1 + AH2 + O2 -> aflatoxin B1epoxide + A + H2O (substrate for CYP17A1) [Homo sapiens]; CYP17 has both 17alpha-hydroxylase and 17,20-lyase activities [Homo sapiens]; no activity with 17alpha-hydroxyprogesterone [Homo sapiens]; pregnenolone + AH2 + O2 -> 17alpha-hydroxypregnenolone + A + H2O [Homo sapiens]; progesterone + reduced acceptor + O2 -> 17alpha-hydroxyprogesterone + acceptor + H2O [Homo sapiens]
Cofactors: cytochrome b5 (without effect on steroid 17alpha-hydroxylation, cytochrome b5 causes a 5-10fold stimulation of the 17,20-lyase reaction mediated by CYP17) [Homo sapiens]
Activators (+): cytochrome b5 (plays an important role in regulating the 17,20-lyase reaction catalyzed by CYP17) [Cavia porcellus, Mus musculus, Rattus norvegicus, Sus scrofa, Felis catus, Equus caballus, Papio sp., Pan troglodytes]; cytochrome b5 (plays an important role in regulating the 17,20-lyase reaction catalyzed by CYP17. Rat cytochrome b5 stimulates the 17,20-lyase activity of bovine CYP17A1 by a factor of 4-5) [Bos taurus, Ovis aries, Capra hircus, Bison bison]; cytochrome b5 (plays an important role in regulating the 17,20-lyase reaction catalyzed by CYP17. Rat cytochrome b5 stimulates the 17,20-lyase activity of human CYP17A1 by a factor of 5. The H67A mutant of cytochrome b5 and Zn-substituted b5 are both unable to bind heme and therefore fail to stimulate the catalytic activity of CYP17) [Homo sapiens]
Inhibitors (-): abiraterone acetate [Homo sapiens]; bitertanol [Homo sapiens]; fluconazole [Homo sapiens]; flusilazole [Homo sapiens]; ketoconazole [Homo sapiens]; itraconazole has no effect on human CYP17A1 [Homo sapiens]; Propiconazole [Homo sapiens]; tebuconazole (highest affinity for human CYP17A1) [Homo sapiens]; triadimenol [Homo sapiens]
Specific activity: 17alpha-hydroxylase and 17,20-lyase activities of purified enzyme, comparisons of different species, overview [Cavia porcellus, Mus musculus, Rattus norvegicus, Sus scrofa, Bos taurus, Ovis aries, Felis catus, Capra hircus, Equus caballus, Bison bison, Papio sp., Pan troglodytes, Homo sapiens]
Localisation: endoplasmic reticulum membrane [Cavia porcellus, Mus musculus, Rattus norvegicus, Sus scrofa, Bos taurus, Ovis aries, Felis catus, Capra hircus, Equus caballus, Bison bison, Papio sp., Pan troglodytes, Homo sapiens]; microsome [Cavia porcellus, Mus musculus, Rattus norvegicus, Sus scrofa, Bos taurus, Ovis aries, Felis catus, Capra hircus, Equus caballus, Bison bison, Papio sp., Pan troglodytes, Homo sapiens]
Source tissue: adrenal gland [Homo sapiens]; adrenal gland (highest expression) [Homo sapiens]; the tissue-specific expression pattern of the CYP17 gene differs among species [Cavia porcellus, Mus musculus, Rattus norvegicus, Sus scrofa, Bos taurus, Ovis aries, Felis catus, Capra hircus, Equus caballus, Bison bison, Papio sp., Pan troglodytes]; the tissue-specific expression pattern of the CYP17 gene differs among species. The human mRNA appears to be ubiquitously expressed in all tissues,with the highest levels detected in testis and adrenals, and also in various human fetal tissues. The enzyme occurs in steroidogenic cells [Homo sapiens]; ovary [Homo sapiens]; testis [Homo sapiens]; testis (highest expression) [Homo sapiens]
Post-translational modification: phosphoprotein (phosphorylation of the CYP17 protein affects its stability and activity) [Homo sapiens]
Variants: D298V (mutant without heme-binding properties) [Homo sapiens]; G111D (mutant without heme-binding properties) [Homo sapiens]; G301I (mutant without heme-binding properties) [Homo sapiens]; G90D (the mutation results in loss of the 17alpha-hydroxylase and 17,20-lyase activities) [Homo sapiens]; mutations resulting in only the 17,20-lyase deficiency are located either in the putative substrate-binding region of CYP17A1 or in the region responsible for interaction with cytochrome b5 [Homo sapiens]; several patients with 17,20-lyase deficiency carry the substitutions Q461stop and R496C. Mutant Q461stop is not active, whereas mutant R496C has low 17alpha-hydroxylase and 17,20-lyase activities [Homo sapiens]; P342T (the mutant shows 20% of wild type activity) [Homo sapiens]; Q461stop (naturally occuring mutation, inactive mutant) [Homo sapiens]; R347H (naturally occuring mutation, results in loss of the ability of CYP17A1 to catalyze 17,20-lyase reactions, the mutant CYP17A1 loses the ability to interact with cytochrome b5 in recombinant COS-1 cells. Molecular modeling experiments indicate that substitution R347H neutralizes surface positive charges in the region responsible for redox-partner binding) [Homo sapiens]; R347H (the mutation results in loss of the ability of CYP17A1 to catalyze 17,20-lyase reactions) [Homo sapiens]; R358Q (naturally occuring mutation, results in loss of the ability of CYP17A1 to catalyze 17,20-lyase reactions, the mutant CYP17A1 loses the ability to interact with cytochrome b5 in recombinant COS-1 cells. Molecular modeling experiments indicate that substitution R358Q neutralizes surface positive charges in the region responsible for redox-partner binding) [Homo sapiens]; R358Q (the mutation results in loss of the ability of CYP17A1 to catalyze 17,20-lyase reactions) [Homo sapiens]; R449A (naturally occuring mutation, results in loss of the ability of CYP17A1 to catalyze 17,20-lyase reactions) [Homo sapiens]; R449A (the mutation causes loss of 17,20-lyase activity) [Homo sapiens]; R496C (naturally occuring mutation, the mutant has low 17alpha-hydroxylase and 17,20-lyase activities) [Homo sapiens]; R96W (the mutation results in loss of the 17alpha-hydroxylase and 17,20-lyase activities) [Homo sapiens]; S106P (the mutation results in loss of the 17alpha-hydroxylase and 17,20-lyase activities) [Homo sapiens]; T64S (the mutant shows 15% of wild type activity) [Homo sapiens]
Cloning: gene CYP17A1, DNA and amino acid sequence determination and analysis, sequence comparisons and phylogenetic analysis, expression of wild-type and mutant enzymes in COS-1 cells [Homo sapiens]; sequence comparisons and phylogenetic analysis [Cavia porcellus, Mus musculus, Rattus norvegicus, Sus scrofa, Bos taurus, Ovis aries, Felis catus, Capra hircus, Equus caballus, Bison bison, Papio sp., Pan troglodytes]
Names used: CYP17 [Cavia porcellus, Mus musculus, Rattus norvegicus, Sus scrofa, Bos taurus, Ovis aries, Felis catus, Capra hircus, Equus caballus, Bison bison, Papio sp., Pan troglodytes, Homo sapiens]; CYP17A1 [Homo sapiens]; CYP17A1 (isoform) [Homo sapiens]; steroid 17alphahydroxylase/17,20-lyase [Homo sapiens]

Stefanachi, A.; Favia, A.; Nicolotti, O.; Leonetti, F.; Pisani, L.; Catto, M.; Zimmer, C.; Hartmann, R.; Carotti, A. Design, synthesis, and biological evaluation of imidazolyl derivatives of 4,7-disubstituted coumarins as aromatase inhibitors selective over 17-alpha-hydroxylase/C17-20 lyase (2011), J. Med. Chem., 54, 1613-1625.
Organisms: Homo sapiens
Inhibitors (-): 2-fluoro-4-[5-(pyridin-4-yl)-5,6,7,8-tetrahydronaphthalen-2-yl]phenol; 2-fluoro-4-[5-(pyridin-4-yl)-7,8-dihydronaphthalen-2-yl]phenol; 3-[5-(4-fluorophenyl)-2,3-dihydro-1H-inden-1-yl]pyridine; 3-[6-(4-fluorophenyl)-1H-inden-3-yl]pyridine; 4-(1H-imidazol-1-ylmethyl)-7-[(3-methylbenzyl)oxy]-2H-chromen-2-one; 4-(1H-imidazol-1-ylmethyl)-7-[[3-(trifluoromethyl)benzyl]oxy]-2Hchromen-2-one; 4-[5-(4-fluorophenyl)-2,3-dihydro-1H-inden-1-yl]pyridine; 4-[5-(pyridin-4-yl)-5,6,7,8-tetrahydronaphthalen-2-yl]benzene-1,2-diol; 4-[5-(pyridin-4-yl)-7,8-dihydronaphthalen-2-yl]benzene-1,2-diol; 4-[6-(3,4-difluorophenyl)-1,2,3,4-tetrahydronaphthalen-1-yl]pyridine; 4-[6-(3,4-difluorophenyl)-3,4-dihydronaphthalen-1-yl]pyridine; 4-[6-(4-fluorophenyl)-1,2,3,4-tetrahydronaphthalen-1-yl]pyridine; 4-[6-(4-fluorophenyl)-1H-inden-3-yl]pyridine; 4-[6-(4-fluorophenyl)-3,4-dihydronaphthalen-1-yl]pyridine; 4-[6-(4-methoxyphenyl)-1H-inden-3-yl]pyridine; 5-(4-fluorophenyl)-1-(pyridin-3-yl)-2,3-dihydro-1H-inden-1-ol; 6-(3,4-difluorophenyl)-1-(pyridin-3-yl)-1,2,3,4-tetrahydronaphthalen-1-ol; 6-(3-fluoro-4-methoxyphenyl)-1-(pyridin-3-yl)-1,2,3,4-tetrahydronaphthalen-1-ol; 7-[(3-chlorobenzyl)oxy]-4-(1H-imidazol-1-ylmethyl)-2H-chromen-2-one; 7-[(3-fluorobenzyl)oxy]-4-(1H-imidazol-1-ylmethyl)-2H-chromen-2-one
Function: physiological function (17alpha-hydroxylase/C17,20-lyase, CYP17, a P450 enzyme, is responsible for catalyzing the final step in androgen biosynthesis)
Cloning: recombinant expression in Escherichia coli
Names used: 17-alpha-hydroxylase/C17-20 lyase; CYP17

Manca, P.; Mulliri, G.; Burrai, G.P.; Pirino, S.; Mameli, O. Immunohistochemical localisation and molecular expression of the steroidogenic enzyme cytochrome p450 17alpha-hydroxylase/c(17,20)-lyase in the vestibular nuclei of adult male rats (2011), J. Neuroendocrinol., 23, 444-449.
Organisms: Rattus norvegicus
Localisation: microsome
Source tissue: brain; testis; vestibular nucleus
Subunits: x * 58000, SDS-PAGE
Molecular weight: 58000 Da (x * 58000, SDS-PAGE)
Names used: cytochrome p450 17alpha-hydroxylase/C(17,20)-lyase; P450c17

Khatri, Y.; Gregory, M.C.; Grinkova, Y.V.; Denisov, I.G.; Sligar, S.G. Active site proton delivery and the lyase activity of human CYP17A1 (2014), Biochem. Biophys. Res. Commun., 443, 179-184.
Organisms: Homo sapiens
Variants: T306A (mutation in the conserved acid/alcohol pair thought to be essential for the efficient delivery of protons. Mutant protein co-incorporated in nanodiscs with its redox partner cytochrome P450 oxidoreductase, couples NADPH only by 0.9% and 0.7% compared to the wild type (97% and 22%) during the conversion of pregnenolone and progesterone, respectively. Hydroxylase activity is drastically diminished in the mutant, while catalysis of carbon-carbon bond scission is largely unimpeded)
Names used: CYP17A1

Kovacs, D.; Wölfling, J.; Szabo, N.; Szecsi, M.; Kovacs, I.; Zupko, I.; Frank, E. An efficient approach to novel 17-5'-(1',2',4')-oxadiazolyl androstenes via the cyclodehydration of cytotoxic O-steroidacylamidoximes, and an evaluation of their inhibitory action on 17alpha-hydroxylase/C17,20-lyase (2013), Eur. J. Med. Chem., 70, 649-660.
Organisms: Homo sapiens, Rattus norvegicus
Inhibitors (-): 3beta-hydroxy-17-(50-[30-methyl]-10,20,40-oxadiazolyl)androst-5,16-diene (compound displays in vitro cytotoxic activity against HeLa cells, MCF-7 cells, A-2780 cells and A-431 cells which are higher than or comparable to that of the reference cisplatin) [Homo sapiens]; 3beta-hydroxy-17-(50-[30-methyl]-10,20,40-oxadiazolyl)androst-5,16-diene [Rattus norvegicus]; abiraterone [Rattus norvegicus]; ketoconazole [Rattus norvegicus]; O-3beta-acetoxyandrost-5,16-diene-17-acyl-p-methoxybenzamidoxime (compound displays in vitro cytotoxic activity against HeLa cells, MCF-7 cells, A-2780 cells and A-431 cells which are higher than or comparable to that of the reference cisplatin) [Homo sapiens]; O-3beta-acetoxyandrost-5,16-diene-17-acylacetamidoxime (compound displays in vitro cytotoxic activity against HeLa cells, MCF-7 cells, A-2780 cells and A-431 cells which are higher than or comparable to that of the reference cisplatin) [Homo sapiens]
IC50: 0.0000012 mM for abiraterone (pH 7.3, 37°C) [Rattus norvegicus]; 0.000032 mM for ketoconazole (pH 7.3, 37°C) [Rattus norvegicus]; 0.00006 mM for 3beta-hydroxy-17-(50-[30-methyl]-10,20,40-oxadiazolyl)androst-5,16-diene (pH 7.3, 37°C) [Rattus norvegicus]
Source tissue: testis [Rattus norvegicus]

Roelofs, M.J.; Piersma, A.H.; van den Berg, M.; van Duursen, M.B. The relevance of chemical interactions with CYP17 enzyme activity: assessment using a novel in vitro assay (2013), Toxicol. Appl. Pharmacol., 268, 309-317.
Organisms: Homo sapiens, Sus scrofa
Protein: CYP17A1 (P05093) [Homo sapiens]
Natural substrates and products: 7-dehydro-17alpha-hydroxypregnenolone + AH2 + O2 -> 7-dehydro-dehydroepiandrosterone + acetate + A + H2O [Sus scrofa, Homo sapiens]
Inhibitors (-): diethylstilbestrol [Sus scrofa]; dioctyltin chloride [Homo sapiens]; flusilazole [Homo sapiens, Sus scrofa]; ketoconazole [Homo sapiens, Sus scrofa]; methylmercury [Sus scrofa]; no effect by valproic acid, triclosan, tebuconazole, bisphenol A, tetrabromobisphenol A, methoxyacetic acid, cyclosporin A, endosulfan, methylmercury, perfluorobutane sulfonic acid, perfluorohexane sulfonic acid, perfluorononanoic acid, perfluorooctanoic acid, perfluorooctane sulfate, glufosinate ammonium, dibutyl phthalate, diethylhexyl phthalate, mono-ethylhexyl phthalate, epicatechin, genistein, D-mannitol, diethylstilbestrol, atrazine, retinoic acid, and 4-hydroxy-androstenedione [Homo sapiens]; no effect by valproic acid, triclosan, bisphenol A, methoxyacetic acid, cyclosporin A, forskolin, endosulfan, dioctyltin chloride, perfluorobutane sulfonic acid, perfluorohexane sulfonic acid, perfluorononanoic acid, perfluorooctanoic acid, perfluorooctane sulfate, glufosinate ammonium, dibutyl phthalate, diethylhexyl phthalate, mono-ethylhexyl phthalate, epicatechin, genistein, D-mannitol, atrazine, retinoic acid, and 4-hydroxy-androstenedione [Sus scrofa]; SU10603 [Homo sapiens, Sus scrofa]; tebuconazole [Sus scrofa]; tetrabromobisphenol A [Sus scrofa]
IC50: 0.000039 mM for SU10603 (adrenal cortex microsomes, pH and temperature not specified in the publication) [Sus scrofa]; 0.000051 mM for ketoconazole (adrenal cortex microsomes, pH and temperature not specified in the publication) [Sus scrofa]; 0.000061 mM for SU10603 (H295R cell assay, pH and temperature not specified in the publication) [Homo sapiens]; 0.00007 mM for ketoconazole (H295R cell assay, pH and temperature not specified in the publication) [Homo sapiens]; 0.000084 mM for dioctyltin chloride (H295R cell assay, pH and temperature not specified in the publication) [Homo sapiens]; 0.00013 mM for flusilazole (adrenal cortex microsomes, pH and temperature not specified in the publication) [Sus scrofa]; 0.00014 mM for tebuconazole (adrenal cortex microsomes, pH and temperature not specified in the publication) [Sus scrofa]; 0.014 mM for diethylstilbestrol (adrenal cortex microsomes, pH and temperature not specified in the publication) [Sus scrofa]; 0.016 mM for flusilazole (H295R cell assay, pH and temperature not specified in the publication) [Homo sapiens]; 0.02-2 mM for methylmercury (adrenal cortex microsomes, pH and temperature not specified in the publication) [Sus scrofa]; 0.093 mM for tetrabromobisphenol A (adrenal cortex microsomes, pH and temperature not specified in the publication) [Sus scrofa]
Specific activity: 0.0000073 µmol/min/mg (adrenal cortex microsomes, pH and temperature not specified in the publication) [Sus scrofa]; 0.0000375 µmol/min/mg (H295R cell assay, pH and temperature not specified in the publication) [Homo sapiens]
Localisation: microsome [Sus scrofa, Homo sapiens]
Source tissue: adrenal cortex [Sus scrofa]; H295R cell (human adrenocorticocarcinoma cell line) [Homo sapiens]; placenta [Homo sapiens]
Names used: CYP17 [Sus scrofa, Homo sapiens]; cytochrome P450 17 [Sus scrofa, Homo sapiens]